Berzins2022 - Crypthecodinium cohnii medium scale model (BioModels MODEL2112300001): Thiamine metabolism
Organism: Crypthecodinium cohnii
3 reactions.

- ATP + Sulfur-carrier protein <-> Diphosphate + Adenylyl-[sulfur-carrier protein] in the cytoplasm. ATP:[sulfur-carrier protein] adenylyltransferase (EC 2.7.7.73, 2.7.7.80), no gene assigned. Included by getKEGGModelForOrganism (using HMMs)
- Reduced acceptor + [Enzyme]-S-sulfanylcysteine + Adenylyl-[sulfur-carrier protein] <-> AMP + Acceptor + [Enzyme]-cysteine + Thiocarboxy-[sulfur-carrier protein] in the cytoplasm. [enzyme]-S-sulfanyl-L-cysteine:adenylyl-[sulfur-carrier protein] sulfurtransferase (EC 2.8.1.4, 2.8.1.11), no gene assigned. Included by getKEGGModelForOrganism (using HMMs)
- L-Cysteine + [Enzyme]-cysteine <-> L-Alanine + [Enzyme]-S-sulfanylcysteine in the cytoplasm. L-cysteine:[enzyme]-cysteine sulfurtransferase (EC 2.8.1.7), no gene assigned. Included by getKEGGModelForOrganism (using HMMs)